Tombusviridae coat protein
KEGG ortholog K27052
